ABI1+WASF2
Organism: Homo sapiens
Identifier: complex of Q8IZP0_Q9Y6W5

Regulation collected from pathway and interaction resources:
- Signalling regulators without a cited paper, each activates ABI1+WASF2: RAC1 [KEGG-MEDICUS]

Intercellular roles and location: intracellular